3-hydroxybenzyl-alcohol:NADP+ oxidoreductase
KEGG reaction R04136

Equation:
3-Hydroxybenzyl alcohol + NADP+ <=> 3-Hydroxybenzaldehyde + NADPH + H+

Compounds:
NADPH (C00005, C21H30N7O17P3)
NADP+ (C00006, C21H29N7O17P3)
H+ (C00080, H)
3-Hydroxybenzaldehyde (C03067, C7H6O2)
3-Hydroxybenzyl alcohol (C03351, C7H8O2)

Substrate-product pairs:
NADPH / NADP+ (RC00001)
3-Hydroxybenzaldehyde / 3-Hydroxybenzyl alcohol (RC00116)

Pathways:
Toluene degradation (map00623)
Microbial metabolism in diverse environments (map01120)
Degradation of aromatic compounds (map01220)

Enzymes:
3-hydroxybenzyl-alcohol dehydrogenase (EC 1.1.1.97)

Cross-references:
RHEA: 22343
